Reaction: H2O + Pro-Phe-Arg-7-Amino-4-methylcoumarin <-> Pro-Phe-Arg + 7-Amino-4-methylcoumarin (SABIO-RK)

Homo sapiens: Serine endopeptidases (EC 3.4.21).
  H2O + Pro-Phe-Arg-7-Amino-4-methylcoumarin => 7-Amino-4-methylcoumarin + Pro-Phe-Arg; rate law Michaelis-Menten; recombinant; pH 7.3, 37 °C; concentration(unknown compound) 1.2e-08 M, kcat/Km(Pro-Phe-Arg-7-Amino-4-methylcoumarin) 123.3 M^-1 s^-1, concentration(Pro-Phe-Arg-7-Amino-4-methylcoumarin) 6e-05 to 0.003 M, kcat 0.07667 s^-1, Km(Pro-Phe-Arg-7-Amino-4-methylcoumarin) 0.000625 ± 5e-05 M